Escherichia coli K-12 MG1655: enzymatic reactions outside pathways, EC 3.1 (part 3 of 3)

Source: EcoCyc

Reactions (part 3 of 3):
- RNase E degradation substrate mRNA + n H2O => n+1 mRNA fragments (EC 3.1.26.12; 3.1.26.12-RXN)
   enzyme: ribonuclease, encoded by rne (b1084); cofactors: Mg2+; evidence: experimental, PMID 1846032, 11929550, 11952897
- cytidine-3'-monophosphate + H2O => cytidine + phosphate (EC 3.1.3.6; RXN-14090; location: periplasmic space (sensu Gram-negative Bacteria), cytosol)
   enzyme: cytidine 3'-phosphate phosphohydrolase, encoded by umpG (b2744); cofactors: Mn2+; Km cytidine-3'-monophosphate 370 µM; kcat cytidine-3'-monophosphate 5.93 /s; evidence: experimental, PMID 15489502
   enzyme: 3'CMP phosphatase, encoded by phoA (b0383); evidence: experimental
   enzyme: cytidine 3'-nucleotidase, encoded by cpdB (b4213); evidence: computational, PMID 6251162
- a D-aspartyl-[tRNAasp] + H2O => D-aspartate + tRNAasp + H+ (EC 3.1.1.96; RXN-19728)
   enzyme: D-aspartyl-[tRNAasp] deacylase, encoded by dtd (b3887); evidence: experimental, PMID 10383414, 10918062, 27224426
- O-phosphoethanolamine + H2O => ethanolamine + phosphate (EC 3.1.3.75; RXN-7948; location: periplasmic space (sensu Gram-negative Bacteria))
   enzyme: phosphoryl-ethanolamine phosphatase, encoded by phoA (b0383); evidence: experimental
- a carboxylic ester + H2O => an alcohol + a carboxylate + H+ (EC 3.1.1.1; CARBOXYLESTERASE-RXN)
   enzyme: carboxylesterase, encoded by bioH (b3412); evidence: experimental, PMID 12732651, 15808744. Note: Kinetic parameters for various p-nitrophenyl ester substrates were measured in [PMID 12732651]. The Km for DMB-S-MMP is 229 µM [PMID 17625941].
   enzyme: carboxylesterase, encoded by yjfP (b4190); Km α-naphthyl butyrate 90 µM, p-nitrophenyl acetate 80 µM, α-naphthyl propionate 180 µM, α-naphthyl acetate 300 µM; kcat α-naphthyl butyrate 5.3 /s, p-nitrophenyl acetate 5.9 /s, α-naphthyl propionate 32 /s, α-naphthyl acetate 39 /s; evidence: experimental, PMID 26820469, 15808744. Note: The enzyme is active with short chain acyl and aryl esters [PMID 26820469].
- phosphocholine + H2O => choline + phosphate (EC 3.1.3.75; RXN-5647; location: periplasmic space (sensu Gram-negative Bacteria))
   enzyme: phosphocholine phosphatase, encoded by phoA (b0383); evidence: experimental
- 2''-O-acetyl-ADP-ribose + H2O => ADP-D-ribose + acetate + H+ (EC 3.1.1.106; RXN0-7013)
   enzyme: 2''-O-acetyl-ADP-ribose deacetylase, encoded by ymdB (b1045); Km 2''-O-acetyl-ADP-ribose 430.6 µM, 2''-O-acetyl-ADP-ribose 270 µM; kcat 2''-O-acetyl-ADP-ribose 1.31 /s, 2''-O-acetyl-ADP-ribose 0.48 /s; evidence: experimental, PMID 21257746, 26481419
- an L-valyl-[tRNAIle] + H2O => tRNAile + L-valine + H+ (EC 3.1.1; RXN-23945)
   enzyme: L-valyl-tRNAIle deacylase, encoded by ileS (b0026); evidence: experimental, PMID 8146659. Note: Although valine is discriminated against at the amino acid recognition stage, IleRS misactivates valine at a significant rate. The misacylated tRNA is then discriminated against by post-transfer hydrolytic editing [PMID 8146659].
- 9S rRNA + 2 H2O => 5S rRNA + 2 rRNA fragment (EC 3.1.26.12; RXN0-6522)
   enzyme: ribonuclease, encoded by rne (b1084); cofactors: Mg2+; evidence: experimental, PMID 365352, 6339234
- dAMP + H2O => 2'-deoxyadenosine + phosphate (EC 3.1.3.89; RXN-14161; location: periplasmic space (sensu Gram-negative Bacteria), cytosol)
   enzyme: dAMP phosphohydrolase, encoded by yfbR (b2291); cofactors: Co2+; Km dAMP 12 µM; kcat dAMP 0.3 /s; evidence: experimental, PMID 15489502
   enzyme: dAMP phosphatase, encoded by phoA (b0383); evidence: experimental
- cyclic di-3',5'-guanylate + H2O => H+ + linear dimeric GMP (EC 3.1.4.52; RXN0-4181)
   enzyme: cyclic di-GMP phosphodiesterase, encoded by dosP (b1489); cofactors: Mg2+; activated by hydrogen sulfide; Km cyclic di-3',5'-guanylate 36 µM; kcat cyclic di-3',5'-guanylate 1.43 /s; evidence: experimental, PMID 22387619, 15995192, 19053256, 23695249
   enzyme: c-di-GMP phosphodiesterase, encoded by pdeL (b0315); cofactors: Mn2+, Mg2+; inhibited by Ca2+; Km cyclic di-3',5'-guanylate 25 µM; kcat cyclic di-3',5'-guanylate 0.72 /s; evidence: experimental, PMID 15995192, 24451384. Note: The catalytic activity of PdeL strongly depends on the concentration of the enzyme. The activity profile can be fitted to a kcat of 0.72 s^-1 for the active dimeric form of the enzyme [PMID 24451384].
   enzyme: cyclic di-GMP phosphodiesterase, encoded by pdeC (b4061); evidence: experimental, PMID 29514851
   enzyme: c-di-GMP phosphodiesterase, encoded by pdeR (b1285); evidence: experimental, PMID 17010156, 23708798. Note: The enzyme can further hydrolyze linear dimeric GMP to GMP; further hydrolysis of the phosphate group from GMP is inhibited by the presence of GTP [PMID 23708798].
   enzyme: cyclic di-GMP phosphodiesterase, encoded by pdeF (b2503); activated by Mn2+, Mg2+; evidence: experimental, PMID 20522491
   enzyme: cyclic di-GMP phosphodiesterase, encoded by pdeH (b3525); evidence: experimental, PMID 18765794
   enzyme: cyclic di-GMP phosphodiesterase, encoded by pdeK (b3529); evidence: experimental, PMID 32534064. Note: Activity was measured with the purified cytoplasmic domains of PdeK [PMID 32534064].
- an L-seryl-[tRNAAla] + H2O => tRNAala + L-serine + H+ (EC 3.1.1; RXN0-7433)
   enzyme: L-seryl-[tRNAAla] deacylase, encoded by yeaK (b1787); evidence: experimental, PMID 25918376
- guanosine 2'-monophosphate + H2O => guanosine + phosphate (EC 3.1.3; RXN-14512; location: periplasmic space (sensu Gram-negative Bacteria))
   enzyme: 2'GMP phosphatase, encoded by phoA (b0383); evidence: experimental
- dGMP + H2O => 2'-deoxyguanosine + phosphate (EC 3.1.3.89; RXN-14142; location: periplasmic space (sensu Gram-negative Bacteria), cytosol)
   enzyme: dGMP phosphatase, encoded by phoA (b0383); evidence: experimental
   enzyme: dGMP 5'-phosphate phosphohydrolase, encoded by umpG (b2744); cofactors: Mn2+; Km dGMP 280 µM; kcat dGMP 8.04 /s; evidence: experimental, PMID 15489502
- a tRNA precursor + H2O => a tRNA + a nucleoside monophosphate (EC 3.1.13.5; 3.1.13.5-RXN)
   enzyme: RNase D exonuclease, encoded by rnd (b1804); cofactors: Mn2+, Co2+, Mg2+; activated by K+, ammonium; inhibited by EDTA; evidence: experimental, PMID 6153805, 6263886. Note: Stimulation of activity by the monovalent cations K+ and ammonium was reported [PMID 342522], but later work showed them to be unnecessary, and inhibitory at high concentrations [PMID 6263886].   Non-substrates include synthetic poly(A), poly(U), and double-stranded poly(A)-poly(U) [PMID 342522].
- UMP + H2O => uridine + phosphate (EC 3.1.3.5; RXN-14025; location: periplasmic space (sensu Gram-negative Bacteria), cytosol)
   enzyme: UMP phosphatase, encoded by phoA (b0383); evidence: experimental
- a [DNA]-nucleotide-3'-phosphate + H2O => a 3'-hydroxy terminated DNA + phosphate (EC 3.1.3; RXN-20426)
   enzyme: 3'-phosphomonoesterase, encoded by xthA (b1749); evidence: experimental, PMID 6246343
   enzyme: 3'-phosphomonoesterase, encoded by nfo (b2159); evidence: experimental, PMID 2453510
- an L-threonyl-[tRNAVal] + H2O => tRNAval + L-threonine + H+ (EC 3.1.1; RXN0-7430)
   enzyme: L-threonyl-[tRNAVal] deacylase, encoded by yeaK (b1787); evidence: experimental, PMID 25918376
- D-glucosamine-6-phosphate + H2O => D-glucosamine + phosphate (EC 3.1.3; RXN-17745; location: periplasmic space (sensu Gram-negative Bacteria))
   enzyme: glucosamine 6-phosphate phosphatase, encoded by phoA (b0383); evidence: curator inference, PMID 13906598
- L-glyceraldehyde 3-phosphate + H2O => L-glyceraldehyde + phosphate (EC 3.1.3; RXN0-7251; location: cytosol, periplasmic space (sensu Gram-negative Bacteria))
   enzyme: L-glyceraldehyde 3-phosphate phosphatase, encoded by phoA (b0383); evidence: curator inference, PMID 13906598
- D-myo-inositol (2,4,5) trisphosphate + H2O => D-myo-inositol (2,5) bisphosphate + phosphate (EC 3.1.3.62; RXN-17490; location: periplasm)
   enzyme: D-myo-inositol (2,4,5) triphosphate phosphohydrolase, encoded by appA (b0980); evidence: experimental, PMID 11035187
- H2O + an acetyl ester => an alcohol + acetate + H+ (EC 3.1.1.6; ACETYLESTERASE-RXN)
   enzyme: acetylesterase, encoded by aes (b0476); Km p-nitrophenyl butanoate 170 µM; kcat p-nitrophenyl butanoate 29 /s; evidence: computational, experimental, PMID 9576853, 9401025, 21332126, 23132590. Note: Kinetic parameters for various p-nitrophenyl esters of fatty acids have been measured [PMID 9576853].   Note that acetyl-esterase is unstable at its optimal temperature [PMID 17305603].
- D-ribose 5-phosphate + H2O => aldehydo-D-ribose + phosphate (EC 3.1.3; RXN-14509; location: periplasmic space (sensu Gram-negative Bacteria))
   enzyme: ribose 5-phosphate phosphatase, encoded by phoA (b0383); evidence: experimental, PMID 13906598
- adenosine 3'-monophosphate + H2O => adenosine + phosphate (EC 3.1.3.6; RXN-14126; location: periplasmic space (sensu Gram-negative Bacteria), cytosol)
   enzyme: adenosine 3'-phosphate phosphohydrolase, encoded by umpG (b2744); cofactors: Mn2+; inhibited by ATP; Km adenosine 3'-monophosphate 100 µM; kcat adenosine 3'-monophosphate 9.84 /s; evidence: experimental, PMID 15489502
   enzyme: adenosine 3'-nucleotidase, encoded by cpdB (b4213); evidence: computational, PMID 6251162
   enzyme: 3'AMP phosphatase, encoded by phoA (b0383); evidence: experimental, PMID 13906598
- a single stranded DNA + H2O => a ribonucleoside monophosphate + a single-stranded oligodeoxyribonucleotide (EC 3.1.11.6; 3.1.11.6-RXN)
   enzyme: ssDNA-specific exonuclease, encoded by recJ (b2892); cofactors: Mg2+; evidence: experimental, PMID 7512263, 2649886, 16488881. Note: The enzyme is processive, capable of degrading 1000 nt after a single binding event [PMID 16488881].
   enzyme: exodeoxyribonuclease VII, encoded by xseB (b0422) + xseA (b2509); evidence: experimental
- N-acetyl-9-O-acetylneuraminate + H2O => N-acetylneuraminate + H+ + acetate (EC 3.1.1.53; RXN-13182; location: periplasmic space (sensu Gram-negative Bacteria))
   enzyme: N-acetyl-9-O-acetylneuraminate esterase, encoded by nanS (b4309); evidence: experimental, PMID 27481927
- D-galactono-1,4-lactone + H2O => D-galactonate + H+ (EC 3.1.1.25; GALACTONOLACTONASE-RXN)
   enzyme: D-galactono-γ-lactonase, gene not recorded (protein GLUCONOLACT-MONOMER); evidence: experimental, PMID 4625870. Note: A gluconolactonase activity was partially purified from Escherichia coli K-12 and was shown to hydrolyze glucono-δ-lactone in an assay based on the spectral change of a nitrophenol pH indicator, resulting from lactone hydrolysis to an acid. Among other substrates tested, only D-galactono-γ-lactone was hydrolyzed in significant amounts by this enzyme [PMID 4625870]. D-galactonate produced in this reaction could enter the pathway of D-galactonate degradation.  L-galactono-γ-lactone was not tested. It is not clear if this activity resides in the periplasm or the cytoplasm of E.coli.
- L-galactono-1,4-lactone + H2O <=> aldehydo-L-galactonate + H+ (EC 3.1.1; RXN-11152; location: cytosol, periplasmic space (sensu Gram-negative Bacteria))
   enzyme: L-galactono-γ-lactonase, gene not recorded (protein GLUCONOLACT-MONOMER); evidence: curator inference, PMID 24963813. Note: Biolog tests indicate that L-galactono-1,4-lactone is capable of serving as a carbon and energy source in WT E. coli K-12. The simplest pathway for its utilization would involve ring opening to L-galactonate followed by degradation via D-tagaturonate.
- D-mannose 6-phosphate + H2O => D-mannose + phosphate (EC 3.1.3; RXN-17724; location: periplasmic space (sensu Gram-negative Bacteria))
   enzyme: mannose 6-phosphate phosphatase, encoded by phoA (b0383); evidence: curator inference, PMID 13906598
- an L-threonyl-[tRNAVal] + H2O => tRNAval + L-threonine + H+ (EC 3.1.1; RXN-23955)
   enzyme: L-threonyl-[tRNAVal] deacylase, encoded by valS (b4258); evidence: experimental, PMID 4897802. Note: Valyl-tRNA synthetase has difficulty differentiating valine from structurally similar non-cognate amino acids, most prominently threonine [PMID 4897802, 329276, 371673, 12034843]. the misacylated tRNA is hydrolyzed via a post-transfer editing mechanism [PMID 371673, 2261451] catalyzed by the editing domain [PMID 12034843, 20498377].
- uridine 3'-monophosphate + H2O => uridine + phosphate (EC 3.1.3.6; RXN-14115; location: periplasmic space (sensu Gram-negative Bacteria))
   enzyme: uridine 3'-nucleotidase, encoded by cpdB (b4213); evidence: experimental, PMID 6251162
   enzyme: 3'UMP phosphatase, encoded by phoA (b0383); evidence: experimental
- H2O + 3-phospho-D-glycerate => D-glycerate + phosphate (EC 3.1.3.38; 3-PHOSPHOGLYCERATE-PHOSPHATASE-RXN; location: periplasmic space (sensu Gram-negative Bacteria))
   enzyme: 3-phosphoglycerate phosphatase, encoded by phoA (b0383); evidence: curator inference, PMID 13906598
- FMN + H2O => riboflavin + phosphate (EC 3.1.3.102; RXN0-5187; location: periplasmic space (sensu Gram-negative Bacteria), cytosol)
   enzyme: FMN phosphatase, encoded by yigB (b3812); cofactors: Mg2+; Km FMN 1000 µM; evidence: experimental, PMID 16990279
   enzyme: FMN phosphatase, encoded by phoA (b0383); evidence: experimental, PMID 13906598
   enzyme: FMN phosphatase, encoded by ybjI (b0844); cofactors: Mg2+; Km FMN 2300 µM; kcat FMN 0.6 /s; evidence: experimental, PMID 16990279
- DNA containing a recognition site + n + 1 H2O + n GTP => Cleaved DNA + n GDP + n phosphate (EC 3.1.25; RXN0-2941)
   enzyme: type IV deoxyribonuclease, encoded by mcrC (b4345) + mcrB (b4346); cofactors: Mg2+, GTP; inhibited by ATP; evidence: experimental, PMID 767337, 1317461, 7781618, 30521042. Note: Although [PMID 1317461] showed inhibition of the cleavage reaction by ATP, [PMID 7781618] were unable to show such inhibition.
- a nucleoside 2',3'-cyclic phosphate + H2O => a 3'-phosphomononucleotide + H+ (EC 3.1.4.16; CYCPHOSDIESTER-RXN; location: periplasmic space (sensu Gram-negative Bacteria))
   enzyme: 2',3'-cyclic-nucleotide 2'-phosphodiesterase, encoded by cpdB (b4213); activated by Co2+; inhibited by Zn2+, potassium cyanide, Cu2+, EDTA; evidence: computational, experimental, PMID 6251162
- H2O + phosphoenolpyruvate => pyruvate + phosphate (EC 3.1.3.60; PHOSPHOENOLPYRUVATE-PHOSPHATASE-RXN; location: periplasmic space (sensu Gram-negative Bacteria))
   enzyme: phosphoenolpyruvate phosphatase, encoded by phoA (b0383); evidence: experimental
- a phosphate monoester + H2O => an alcohol + phosphate (EC 3.1.3.1; ALKAPHOSPHA-RXN; location: periplasmic space (sensu Gram-negative Bacteria))
   enzyme: alkaline phosphatase, encoded by phoA (b0383); cofactors: Mg2+, Zn2+; inhibited by L-cysteine, arsenate (competitive), thioglycolate (competitive), chromate (competitive), molybdate (competitive), tungstate (irreversible), phosphate (competitive), vanadate (competitive); evidence: experimental, PMID 13838951, 13826559
- an acyl-CoA + H2O => coenzyme A + a carboxylate + H+ (EC 3.1.2.20; ACYL-COA-HYDROLASE-RXN)
   enzyme: acyl-CoA thioesterase, encoded by tesB (b0452); inhibited by iodoacetamide, methylene blue, diethylpyrocarbonate; Km lauroyl-CoA 9 µM, 3-oxododecanoyl-CoA 3.2 µM, myristoyl-CoA 13 µM, lauroyl-CoA 23 µM, (3Z,5E)-dodec-3,5-dienoyl-CoA 6 µM, 3-trans,5-cis-tetradecadienoyl-CoA 7 µM; kcat decanoyl-CoA 83 /s; evidence: experimental, PMID 2869026, 1645722, 355247, 18702504, 20547355, 24271180, 10876240. Note: The enzyme was first purified to homogeneity from E. coli B (and there named fatty acyl thioesterase I) [PMID 4554913]. Km values have been measured for a number of substrates [PMID 18702504, 20547355].  Acyl-ACP substrates are hydrolyzed at a much lower rate than acyl-CoA substrates of the same chain length [PMID 355247].   Thioesterase II is not inhibited by iodoacetate [PMID 1645722] or diisopropyl fluorophosphate [PMID 355247].
   enzyme: acyl-CoA thioesterase YigI, encoded by yigI (b3820); evidence: experimental, PMID 35876515
   enzyme: acyl-CoA thioesterase, encoded by yciA (b1253); inhibited by coenzyme A; Km lauroyl-CoA 20 µM, phenylacetyl-CoA 16 µM, decanoyl-CoA 13 µM, isobutanoyl-CoA 15 µM, oleoyl-CoA 11 µM, palmitoyl-CoA 33 µM; kcat lauroyl-CoA 9.6 /s, phenylacetyl-CoA 9.4 /s, decanoyl-CoA 17 /s, isobutanoyl-CoA 9.5 /s, oleoyl-CoA 13 /s, palmitoyl-CoA 3.7 /s; evidence: experimental, PMID 18247525, 15808744, 30834961. Note: Km and kcat values were measured for a variety of substrates and (for CoA-containing substrates) ranged between 11 µM for oleoyl-CoA and 290 µM for β-methylcrotonyl-CoA [PMID 18247525].
- 2'-deoxyadenosine 3'-monophosphate + H2O => 2'-deoxyadenosine + phosphate (EC 3.1.3.34; RXN-14524; location: periplasmic space (sensu Gram-negative Bacteria))
   enzyme: 2'-deoxyadenosine 3'-monophosphate phosphatase, encoded by aphA (b4055); Km 2'-deoxyadenosine 3'-monophosphate 1.5 µM; evidence: experimental, PMID 16297670
- a ribonucleoside monophosphate + H2O => a ribonucleoside + phosphate (EC 3.1.3.5; 5-NUCLEOTID-RXN; location: periplasmic space (sensu Gram-negative Bacteria), cytosol)
   enzyme: 5'-ribonucleotidase, encoded by ushA (b0480); cofactors: Zn2+; activated by Co2+; evidence: experimental, PMID 5341265, 23333297. Note: The 5'-nucleotidase will hydrolyze all 5'-ribo- and deoxyribonucleotides showing optimal activity with 5'-AMP. It will also hydrolyse bis(p-nitro-phenyl)phosphate, a synthetic chromogenic compound [PMID 5341265].  Kinetic parameters AMP: Km 12.91µM; kcat 459s-1 [PMID 23333297] Km 1.5µM [PMID 5337593] Km 1.8µM; kcat 372s-1 [PMID 18641143] ADP: Km 54.7µM; kcat613 s^-1[PMID 23333297] ATP: Km 20.9µM; kcat 757s-1[PMID 23333297] UMP: Km 2.6µM (pH8, Co(II) as cofactor); 0.6µM (pH5.1, Mg(II) as cofactor) [PMID 5337593].
   enzyme: pyrimidine 5'-nucleotidase, encoded by yjjG (b4374); cofactors: Mn2+; Km dTMP 2140 µM; kcat dTMP 27.3 /s; evidence: experimental, PMID 15489502, 16990279, 17286574
   enzyme: 5'-nucleotidase, encoded by umpG (b2744); cofactors: Mn2+, Mg2+, Ni2+, Co2+; Km GMP 260 µM, AMP 320 µM, 4-nitrophenyl phosphate 2490 µM; kcat GMP 11 /s, AMP 4.9 /s, 4-nitrophenyl phosphate 3.55 /s; evidence: experimental, PMID 15489502. Note: The enzyme also has exopolyphosphatase activity which shows sigmoidal kinetics with highest activity toward PolyP20-25 as substrate. This activity is also dependent on divalent metal cations, with highest activity seen with Mg2+ followed by Co2+ and Zn2+ [PMID 15489502].
   enzyme: UMP phosphatase, encoded by umpH (b0675); Km UMP 160 µM; evidence: experimental, PMID 16430214
   enzyme: nucleoside 5'-monophosphate phosphatase, encoded by aphA (b4055); evidence: experimental, PMID 16297670
- ferric enterobactin complex + 3 H2O + H+ => iron(III)-[N-(2,3-dihydroxybenzoyl)-L-serine] complex + 2 N-(2,3-dihydroxybenzoyl)-L-serine (EC 3.1.1.108; RXN-20025)
   enzyme: ferric enterobactin esterase, encoded by fes (b0585); evidence: computational, experimental, PMID 16076215, 8148617, 4565531. Note: The catalytic activity of the Fes ortholog in E. coli CFT073 was characterized; although the kcat for apo-enterobactin is higher than that for Fe-Ent, the catalytic efficiency (kcat/Km) with the Fe-Ent substrate is much higher than that for apo-Ent. Thus, Fe-Ent appears to be the physiological substrate of Fes [PMID 16076215]. The protein sequence of the CFT073 enzyme is 96% identical to that of the K-12 enzyme.
- a DNA-3'-deoxyribose-5-phosphate + H2O => a 3'-hydroxy terminated DNA + 2-deoxy-D-ribose-5-phosphate + H+ (EC 3.1.4; RXN-21305)
   enzyme: 3'-phosphodiesterase, encoded by nfo (b2159); evidence: experimental, PMID 2453510
- RNase III mRNA processing substrate + 2 H2O => RNase III processing product mRNA + 2 mRNA fragments (EC 3.1.26.3; 3.1.26.3-RXN)
   enzyme: ribonuclease III, encoded by rnc (b2567); cofactors: Mg2+; evidence: experimental, PMID 4865702, 1091644, 2105934
- uridine 2'3'-cyclic monophosphate + H2O => uridine 3'-monophosphate + H+ (EC 3.1.4.16; RXN-14091; location: periplasmic space (sensu Gram-negative Bacteria))
   enzyme: uridine 2',3'-cyclic phosphodiesterase, encoded by cpdB (b4213); evidence: experimental, PMID 6251162
- 5-fluorouridine 5'-monophosphate + H2O => 5-fluorouridine + phosphate (EC 3.1.3; RXN-21067)
   enzyme: 5-fluorouridine 5'-nucleotidase, encoded by yjjG (b4374); Km F-dUMP 237 µM; kcat F-dUMP 47 /s; evidence: experimental, PMID 17286574
- glycerol 1-phosphate + H2O => glycerol + phosphate (EC 3.1.3.21; GLYCEROL-1-PHOSPHATASE-RXN)
   enzyme: glycerol-3-phosphatase, encoded by hxpA (b2293); evidence: experimental, PMID 22353596
- a D-tryptophanyl-[tRNATrp] + H2O => D-tryptophan + tRNAtrp + H+ (EC 3.1.1.96; RXN-19729)
   enzyme: D-tryptophanyl-[tRNATrp] deacylase, encoded by dtd (b3887); evidence: experimental, PMID 10383414, 10918062, 27224426
- a 2'-deoxyribonucleoside 5'-monophosphate + H2O => a 2'-deoxynucleoside + phosphate (EC 3.1.3.89; RXN0-3741; location: periplasmic space (sensu Gram-negative Bacteria), cytosol)
   enzyme: deoxyribonucleoside 5'-monophosphate phosphatase, encoded by yfbR (b2291); cofactors: Co2+; inhibited by dATP, dCTP, dTTP, ATP, dGTP, ADP; Km dIMP 17 µM, dTMP 8 µM, dGMP 47 µM; kcat dIMP 0.24 /s, dTMP 0.16 /s, dGMP 0.2 /s; evidence: experimental, PMID 15489502, 18353368
   enzyme: 5'-deoxyribonucleotidase, encoded by ushA (b0480); evidence: experimental, PMID 5341265
   enzyme: 5'-deoxynucleotidase, encoded by yfdR (b2361); cofactors: Co2+; Km dTMP 129.4 µM, GMP 379.8 µM, dCMP 78.5 µM, dUMP 310.5 µM, dGMP 64.7 µM, dAMP 118.9 µM, dIMP 47.5 µM; kcat dIMP 0.61 /s, dTMP 1.19 /s, GMP 0.69 /s, dCMP 0.84 /s, dUMP 1.36 /s, dGMP 1.6 /s, dAMP 2.28 /s; evidence: experimental, PMID 18353368. Note: The KM for Co2+, determined using 0.5 mM dAMP as substrate, is 340 µM [PMID 18353368].
   enzyme: 2'-deoxyribonucleoside 5'-monophosphate phosphatase, encoded by aphA (b4055); evidence: experimental, PMID 16297670
- phytate + H2O => D-myo-inositol (1,2,3,4,5)-pentakisphosphate + phosphate (EC 3.1.3.62; RXN-10940; location: periplasmic space (sensu Gram-negative Bacteria))
   enzyme: D-myo-inositol hexakisphosphate phosphohydrolase, encoded by appA (b0980); Km phytate 630 µM; evidence: experimental, PMID 8387749, 10696472
- decanoyl-CoA + H2O => H+ + decanoate + coenzyme A (EC 3.1.2.2; RXN-9628)
   enzyme: acyl-CoA thioesterase YigI, encoded by yigI (b3820); Km decanoyl-CoA 19.78 µM; kcat decanoyl-CoA 1.461 /s; evidence: experimental, PMID 35876515
- enterobactin + 3 H2O => 3 H+ + 3 N-(2,3-dihydroxybenzoyl)-L-serine (EC 3.1.1; RXN0-1661)
   enzyme: enterochelin esterase, encoded by fes (b0585); evidence: experimental, PMID 1534808, 150859
- a RNA-DNA hybrid + n H2O => a single-stranded DNA + n ribonucleoside monophosphate (EC 3.1.26.4; 3.1.26.4-RXN)
   enzyme: ribonuclease, encoded by rnhA (b0214); cofactors: Mg2+, Mn2+; inhibited by Mn2+, N-ethylmaleimide; evidence: experimental, PMID 4572736, 25903123
   enzyme: RNase, encoded by rnhB (b0183); cofactors: Mn2+; evidence: experimental, PMID 2172991, 10788800
- DNA combined with exogenous DNA to form a recombinational junction + H2O => resolution of recombinational junction formation of two intact strands (EC 3.1.21.10; 3.1.22.4-RXN)
   enzyme: resolvasome, encoded by ruvA (b1861) + ruvB (b1860) + ruvC (b1863); evidence: experimental, PMID 1608954, 8041610, 9160752
